The metabolic network
Metabolic therapies inhibit tumor growth in vivo and in silico. Jorgelindo da Veiga Moreira, et al. Sci Rep. 2019;9:3153. PMC6395653, F3

The metabolic network. The core metabolism of cancer cells integrates glycolysis, the pentose phosphate pathway, the citric acid cycle, lipogenesis and amino acids metabolism. Biomass synthesis is described as the incorporation of amino acids, intermediate metabolites and palmitic acid. The metabolic therapy includes Diclofenac as hexokinase and lactate dehydrogenase inhibitor; alpha-Lipoic acid (ALA) as pyruvate dehydrogenase activator; Hydroxycitrate (HCA) as ATP citrate lyase inhibitor; Metformin as ATP synthase inhibitor and NAD leakage activator. Notations: ACCOA: Acetyl-CoenzymeA, ACCOA: Acetyl-CoenzymeA, ACL: ATP-citrate lyase, ADP: Adenosine diphosphate, AK: Adenylate kinase, AKG: α-ketoglutarate, ALA: Extracellular alanine, AMP: Adenosine monophosphate, ARG: Extracellular arginine, ASN: Asparaginase, ASP: Extracellular aspartate, ATP: Adenosine triphosphate, CIT: Citrate, CO2: Carbone dioxide, DICLO: Extracellular diclofenac, EGLC: Extracellular glucose, EGLN: Extracellular glutamine, EGLU: Extracellular glutamate, F6P: Fructose-6- Phosphate, FADH2: Flavine adenine dinucleotide, FUM: fumarate, G6P: Glucose-6-phosphate, GAP: Glyceraldehyde 3-phosphate, concentration, GlnT: Glutamine synthetase, GLU: Glutamate, GLY: Extracellular Glycine, H2O: Hydrogen dioxide, HCIT: Extracellular hydroxicitrate, HIS: Extracellular histidine, HISARGTA: Histidine/arginine transamination, ILE: Extracellular isoleucine, LA: Extracellular lipoic acid, LAC: Extracellular lactate, LEU: Extracellular leucine, LYS: Extracellular lysine, MAL: Malate, ME: Malic enzyme, Metformin: Extracellular metformin, NAD: Nicotinamide adenine dinucleotide (Oxidized), NADH: Nicotinamide adenine dinucleotide (reduced), NADP: nictoniamide adenine dinucleottide phosphate, NADPH: nictoniamide adenine dinucleotide phosphate (reduced), NH4: Extracellular ammonia, OXA: Oxaloacetate, PALM: Palmitate, PEP: Phosphoenolpyruvate, Pi: inorganic phosphate, PK: Pyruvate kinase, PPRibP: Nucleotide synthesis, PYR: Pyruvate, R5P: Ribulose-5-phosphate, SER: Extracellular serine, SUC: succinate, SUCCOA: Succinyl coenzyme A, THR: Extracellular threonine, TYR: Extracellular tyrosine, VAL: Extracellular valine.

Automatic matches of the figure's words to Homo sapiens gene names (unchecked): PALM, MAL, CIT
